Organism: Homo sapiens

Components:
- FCN1 (Ficolin-1, UniProt O00602)
- MASP1 processed chain (Mannan-binding lectin serine protease 1, UniProt P48740-PRO_0000027593)
- MASP1 processed chain (Mannan-binding lectin serine protease 1, UniProt P48740-PRO_0000027594)

EC: 3.4.21
PDB structures: 3dem, 2d39, 3gov, 4aqb, 2jhh, 2jhm, 2jhi, 2jhl, 2jhk
Evidence: biological system reconstruction evidence based on inference from background scientific knowledge used in manual assertion (ECO:0005547)
References: PMID 17897951, PMID 17148457, PMID 21037097, PMID 16116205, PMID 23386610, PMID 26489954

Complex: FCN1-MASP1 lectin-protease complex
Complex Portal accession: CPX-6172
Also called: M-Ficolin complex; Ficolin-1 complex

Calcium-dependent pattern-recognition receptor and serine protease complex of the lectin pathway (LP) of complement activation. Activates the LP by binding sugar moieties and acetyl groups of pathogen-associated molecular patterns (PAMPs) displayed on microbes via the lectin FCN1 subcomplex. Binds preferentially to 9-O-acetylated 2-6-linked sialic acid derivatives and to various glycans containing sialic acid engaged in a 2-3 linkage. May also activate monocytes. Mainly present in peripheral blood leukocytes, monocytes and granulocytes. MASP1 protease is probably activated by cleavage by a MASP1 from a neighbouring FCN1-MASP1 complex and in turn cleaves and activates MASP2 protease in FCN1-MASP2 complex (CPX-6237) and complement precursor C4 (P0C0L4).

Properties: Three identical, fibrinogen-like coiled-coil helices of FCN1 form stable trimers that associate in their N-terminal half to form a stalk and terminate in a C-terminal globular domain. These trimers may further oligomerize through their N‐terminal regions. The collagen‐like triple helix domain provides the interaction site for MASPs. MASP1 protruding from this complex probably binds and activates MSAP2 protease in FCN1-MASP2 complex (CPX-6237) possibly forming a larger complex. MASP1 is activated by proteolytic cleavage into a heavy and light chain which remain bound to each other within the larger complex. MASP-3 (P48740-2) and MAp44 (P48740-3) are isoforms of MASP1. Although MASP-3 contains a MASP-like catalytic domain and can bind MBL2 it may not be functionally active. Both proteins may act as accessory proteins of this complex.

Gene Ontology: calcium ion binding (GO:0005509); extracellular space (GO:0005615); carbohydrate binding (GO:0030246); pattern recognition receptor activity (GO:0038187); extrinsic component of external side of plasma membrane (GO:0031232); cell surface pattern recognition receptor signaling pathway (GO:0002752); complement activation, lectin pathway (GO:0001867); serine-type endopeptidase activity (GO:0004252); proteolysis (GO:0006508); serine-type endopeptidase complex (GO:1905370); positive regulation of opsonization (GO:1903028)